Linoleic Acids, Conjugated
Homo sapiens, Comparative Toxicogenomics Database, MeSH D044243

Linoleic Acids, Conjugated results in increased expression of mRNA:
- CXCL8, IL1B, IL6, PTGS2 (PMID 18776171)
- GCLC (PMID 17092368)
- PPARG (PMID 15961301)

Linoleic Acids, Conjugated results in increased expression of protein:
- GADD45A, PPARG, TP53 (PMID 15961301)
- IL6, TNF (PMID 16933788)
- PTGS2 (PMID 18776171)

Linoleic Acids, Conjugated results in decreased expression of protein:
- ICAM1, PIK3R1 (PMID 19800873)
- BCL2 (PMID 15961301)
- INS (PMID 23073171)
- PPARG (PMID 16933788)

Linoleic Acids, Conjugated results in increased activity of protein:
- GCLC (PMID 17092368)
- GSK3B (PMID 19800873)
- LPL (PMID 23073171)

Linoleic Acids, Conjugated results in decreased activity of protein:
- MMP2 (PMID 19800873)
- PPARG (PMID 18776171)

Linoleic Acids, Conjugated results in decreased phosphorylation of protein:
- GSK3B (PMID 19800873)

Linoleic Acids, Conjugated results in increased susceptibility to protein:
- INS (PMID 23073171)

Interactions in context:
- Resveratrol inhibits the reaction [Linoleic Acids, Conjugated results in increased expression of CXCL8 mRNA] (PMID 18776171)
- Linoleic Acids, Conjugated results in decreased phosphorylation of and results in decreased activity of ESR1 protein (PMID 19800873)
- Okadaic Acid inhibits the reaction [Linoleic Acids, Conjugated results in decreased phosphorylation of ESR1 protein] (PMID 19800873)
- [Linoleic Acids, Conjugated results in increased activity of GCLC protein] which results in decreased susceptibility to tert-Butylhydroperoxide (PMID 17092368)
- Linoleic Acids, Conjugated promotes the reaction [Sodium Selenite results in increased expression of GPX4 mRNA] (PMID 14642406)
- Resveratrol inhibits the reaction [Linoleic Acids, Conjugated results in increased expression of IL1B mRNA] (PMID 18776171)
- Resveratrol inhibits the reaction [Linoleic Acids, Conjugated results in increased expression of IL6 mRNA] (PMID 18776171)
- Linoleic Acids, Conjugated binds to and results in increased activity of PPARA protein (PMID 16731579)
- Linoleic Acids, Conjugated binds to and results in increased activity of PPARB protein (PMID 16731579)
- Linoleic Acids, Conjugated results in increased phosphorylation of and results in increased activity of PPARG protein (PMID 18776171)
- Resveratrol inhibits the reaction [Linoleic Acids, Conjugated results in decreased activity of PPARG protein] (PMID 18776171)
- Resveratrol inhibits the reaction [Linoleic Acids, Conjugated results in increased phosphorylation of and results in increased activity of PPARG protein] (PMID 18776171)
- [Linoleic Acids, Conjugated results in increased expression of PTGS2 protein] which results in increased chemical synthesis of Dinoprost (PMID 18776171)
- Resveratrol inhibits the reaction [Linoleic Acids, Conjugated results in increased expression of PTGS2 mRNA] (PMID 18776171)
- Resveratrol inhibits the reaction [[Linoleic Acids, Conjugated results in increased expression of PTGS2 protein] which results in increased chemical synthesis of Dinoprost] (PMID 18776171)
- Linoleic Acids, Conjugated binds to and results in increased activity of RXRA protein (PMID 16731579)
